Curated chemical-gene interactions, Comparative Toxicogenomics Database
Organism: Danio rerio

Effects on cell and tissue processes:
- the compound analog affects embryonic liver development, in Embryo, Nonmammalian, Liver (PMID 26884397)

Compound: dehydroabietylamine (MeSH C000600819)
